Pathway figure: Time-explicit clinical decision pathway
Paper: Precision Psychiatry and the Clinical Meaning of Waiting. Alexander Muacevic, et al. Cureus. 2026 Feb 26;18(2). PMC13032888, F1

Caption: The conceptual framework is informed by the literature on clinical inertia and precision psychiatry [1,2].This figure was created by the authors using Canva Pro (Canva Pty Ltd., Sydney, Australia)
